# Imdevimab (USAN)
KEGG drug D11939
Also called: Imdevimab (genetical recombination) (JAN)

Properties:
- Formula: C6396H9882N1694O2018S42
- Exact mass: 144053.0990
- Mol weight: 144141.84
- Type: Peptide Monoclonal antibody
- Sequence: (Heavy chain) QVQLVESGGG VVQPGRSLRL SCAASGFTFS NYAMYWVRQA PGKGLEWVAV ISYDGSNKYY ADSVKGRFTI SRDNSKNTLY LQMNSLRTED TAVYYCASGS DYGDYLLVYW GQGTLVTVSS ASTKGPSVFP LAPSSKSTSG GTAALGCLVK DYFPEPVTVS WNSGALTSGV HTFPAVLQSS GLYSLSSVVT VPSSSLGTQT YICNVNHKPS NTKVDKKVEP KSCDKTHTCP PCPAPELLGG PSVFLFPPKP KDTLMISRTP EVTCVVVDVS HEDPEVKFNW YVDGVEVHNA KTKPREEQYN STYRVVSVLT VLHQDWLNGK EYKCKVSNKA LPAPIEKTIS KAKGQPREPQ VYTLPPSRDE LTKNQVSLTC LVKGFYPSDI AVEWESNGQP ENNYKTTPPV LDSDGSFFLY SKLTVDKSRW QQGNVFSCSV MHEALHNHYT QKSLSLSPGK (Light chain) QSALTQPASV SGSPGQSITI SCTGTSSDVG GYNYVSWYQQ HPGKAPKLMI YDVSKRPSGV SNRFSGSKSG NTASLTISGL QSEDEADYYC NSLTSISTWV FGGGTKLTVL GQPKAAPSVT LFPPSSEELQ ANKATLVCLI SDFYPGAVTV AWKADSSPVK AGVETTTPSK QSNNKYAASS YLSLTPEQWK SHRSYSCQVT HEGSTVEKTV APTECS (Disulfide bridge: H22-H96, H147-H203, H223-L215, H229-H'229, H264-H324-H370-H428, H'22-H'96, H'147-H'203, H'223-L'215, H'264-H'324, H'370-H'428, L22-L90, L138-L197, L'22-L'90, L'138-L'197)

Efficacy:
- Antiviral

Targets:
- SARS-CoV-2 spike glycoprotein

Pathways of the targets:
- Viral genome structure (ko03230)
- Coronavirus disease (ko05171)

Class:
- Antiviral
- DG03174  Anti-SARS-CoV-2 agent

Classification:
- Drug groups > Antiviral > DG03174  Anti-SARS-CoV-2 agent
- Antimicrobials > Antivirals > Entry, fusion or uncoating inhibitor > Coronavirus spike protein

Comment:
- Treatment and prophylaxis of SARS-CoV-2 infection
- Product (mixture): D12142<JP>

Cross-references:
- CAS: 2415933-40-1
- PubChem: 497620352
